Organism: Escherichia coli (strain K12 / DH10B)

Sub-pathway: adenosylcobalamin from cob(II)yrinate a,c-diamide
Step 7 of 7: Adenosylcobinamide-GDP ribazoletransferase, gene cobS (ECDH10B_2136), UniProt B1X6T0, EC 2.7.8.26
  alpha-ribazole + adenosylcob(III)inamide-GDP = adenosylcob(III)alamin + GMP + H(+) [RHEA:16049]
  alpha-ribazole 5'-phosphate + adenosylcob(III)inamide-GDP = adenosylcob(III)alamin 5'-phosphate + GMP + H(+) [RHEA:23560]
  Cofactors: Mg(2+)
  Location: Cell inner membrane; Multi-pass membrane protein
  Function: Joins adenosylcobinamide-GDP and alpha-ribazole to generate adenosylcobalamin (Ado-cobalamin). Also synthesizes adenosylcobalamin 5'-phosphate from adenosylcobinamide-GDP and alpha-ribazole 5'-phosphate.
  Evidence for the pathway: by sequence model

Sub-pathway: precorrin-2 from uroporphyrinogen III
Step 1 of 1: Siroheme synthase, gene cysG (ECDH10B_3544), UniProt B1X716, EC 2.1.1.107, 1.3.1.76, 4.99.1.4
  uroporphyrinogen III + 2 S-adenosyl-L-methionine = precorrin-2 + 2 S-adenosyl-L-homocysteine + H(+) [RHEA:32459]
  precorrin-2 + NAD(+) = sirohydrochlorin + NADH + 2 H(+) [RHEA:15613]
  siroheme + 2 H(+) = sirohydrochlorin + Fe(2+) [RHEA:24360]
  Function: Multifunctional enzyme that catalyzes the SAM-dependent methylations of uroporphyrinogen III at position C-2 and C-7 to form precorrin-2 via precorrin-1. Then it catalyzes the NAD-dependent ring dehydrogenation of precorrin-2 to yield sirohydrochlorin. Finally, it catalyzes the ferrochelation of sirohydrochlorin to yield siroheme.
  Evidence for the pathway: by sequence model

Sub-pathway: sirohydrochlorin from precorrin-2
Step 1 of 1: Siroheme synthase, gene cysG (ECDH10B_3544), UniProt B1X716, EC 2.1.1.107, 1.3.1.76, 4.99.1.4
  uroporphyrinogen III + 2 S-adenosyl-L-methionine = precorrin-2 + 2 S-adenosyl-L-homocysteine + H(+) [RHEA:32459]
  precorrin-2 + NAD(+) = sirohydrochlorin + NADH + 2 H(+) [RHEA:15613]
  siroheme + 2 H(+) = sirohydrochlorin + Fe(2+) [RHEA:24360]
  Function: Multifunctional enzyme that catalyzes the SAM-dependent methylations of uroporphyrinogen III at position C-2 and C-7 to form precorrin-2 via precorrin-1. Then it catalyzes the NAD-dependent ring dehydrogenation of precorrin-2 to yield sirohydrochlorin. Finally, it catalyzes the ferrochelation of sirohydrochlorin to yield siroheme.
  Evidence for the pathway: by sequence model

Pathway: adenosylcobalamin biosynthesis (cofactor biosynthesis) in Escherichia coli (strain K12 / DH10B).
